# Cationic amino acid transporter 4 (gene SLC7A4, UniProt O43246, HMDBP01815, locus 22q11.21); also called CAT-4, CAT4, Solute carrier family 7 member 4

Organism: Homo sapiens
Type: enzyme
Location: Membrane; Multi-pass membrane protein (Probable)
General function: Involved in transport
Specific function: Involved in the transport of the cationic amino acids (arginine, lysine and ornithine)
Domains: AA_permease (PF00324)

## Associated metabolites
Ornithine (PMID 17139284, 17016423)

## Gene Ontology
Component: membrane; cell part
Function: transmembrane transporter activity; active transmembrane transporter activity; amine transmembrane transporter activity; amino acid transmembrane transporter activity; transporter activity
Process: amino acid transport; amine transport; transmembrane transport; establishment of localization; transport

## References
PMID 15489334, PMID 15461802, PMID 9598310